GPC3: pathway-derived functional interactions
Reactome functional interaction network. Organism: Homo sapiens.

- GPC3 acts on [activation] CX3CR1, MAPK8, MAPK9.
- GPC3 acts on and is acted on by [activation, catalysis, same complex, shared input] FAM20C.
- GPC3 is acted on by [activation, catalysis] FURIN.
- GPC3 is acted on by [activation] FAM20A, HAVCR1, NRP1.
- GPC3 is acted on by [catalysis] B3GALT6, B3GAT1, B3GAT2, B3GAT3, B4GALT7, EXT1, EXT2, GLCE, HPSE, HS2ST1, HS3ST1, HS3ST2, HS3ST3A1, HS3ST3B1, HS3ST5, HS3ST6, HS6ST1, HS6ST2, LRP1, LRP2, LRP8, NDST1, NDST2, XYLT1, XYLT2.
- GPC3 is acted on by [expression control] EP300, GATA2.
- GPC3 is functionally linked, without direction, to [catalysis, inhibition] TMPRSS2.
- GPC3 is functionally linked, without direction, to [same complex, shared input] ACE2, APOA1, APOA2, APOA4, APOB, APOC2, APOC3, APOE, HPSE2, SHH.
- GPC3 is functionally linked, without direction, to [shared input] PTCH1.